Curated chemical-gene interactions, Comparative Toxicogenomics Database
Organism: Homo sapiens

Effects on cell and tissue processes:
- the compound results in decreased cellular metabolic process, in Hep G2 Cells (PMID 34655687)
- the compound results in decreased cellular metabolic process, in Hepatocytes, Cell Line, Tumor (PMID 34655687)

Compound: 4-fluoromethamphetamine (MeSH C000720747)
